L-phenylalanine degradation in Legionella pneumophila (strain Lens)

Class: Amino-acid degradation

Sub-pathway: acetoacetate and fumarate from L-phenylalanine
Step 4 of 6: Homogentisate 1,2-dioxygenase, gene hmgA (lpl1248), UniProt Q5WX50, EC 1.13.11.5
  homogentisate + O2 = 4-maleylacetoacetate + H(+) [RHEA:15449]
  Cofactors: Fe cation
  Function: Involved in the catabolism of homogentisate (2,5-dihydroxyphenylacetate or 2,5-OH-PhAc), a central intermediate in the degradation of phenylalanine and tyrosine. Catalyzes the oxidative ring cleavage of the aromatic ring of homogentisate to yield maleylacetoacetate.
  Evidence for the pathway: by sequence model
